40S ribosomal protein SA (RPSA) (40S ribosomal protein SA, RPSA, UniProt P08865)

Organism: Homo sapiens

Function
Required for the assembly and/or stability of the 40S ribosomal subunit. Required for the processing of the 20S rRNA-precursor to mature 18S rRNA in a late step of the maturation of 40S ribosomal subunits. Also functions as a cell surface receptor for laminin. Plays a role in cell adhesion to the basement membrane and in the consequent activation of signaling transduction pathways. May play a role in cell fate determination and tissue morphogenesis. Acts as a PPP1R16B-dependent substrate of PPP1CA. Also acts as a receptor for several other ligands, including the pathogenic prion protein, viruses, and bacteria.

Reactions it takes part in
40S ribosomal protein SA (RPSA) => Major prion protein (PRNP)